CALM1: innate immunity interactions
Curated in InnateDB. Organism: Homo sapiens.

- GRK5 physically associates with CALM1 (physical association). surface plasmon resonance, PMID 9218466
- MYLK physically associates with CALM1 (physical association). fluorescence technology, PMID 7947686